Polylactic Acid-Polyglycolic Acid Copolymer
Rattus norvegicus, Comparative Toxicogenomics Database, MeSH D000077182

Interactions in context:
- Polylactic Acid-Polyglycolic Acid Copolymer promotes the reaction [Quercetin inhibits the reaction [Chlorpyrifos results in decreased activity of CAT protein]] (PMID 29667781)
- [Rotenone co-treated with Polylactic Acid-Polyglycolic Acid Copolymer] results in decreased expression of CAV2 mRNA (PMID 23816754)
- [Rotenone co-treated with Polylactic Acid-Polyglycolic Acid Copolymer] results in decreased expression of CNTN1 mRNA (PMID 23816754)
- [Rotenone co-treated with Polylactic Acid-Polyglycolic Acid Copolymer] results in decreased expression of CNTN2 mRNA (PMID 23816754)
- [Cyclosporine co-treated with Polylactic Acid-Polyglycolic Acid Copolymer] results in decreased expression of CP protein (PMID 25637670)
- [Rotenone co-treated with Polylactic Acid-Polyglycolic Acid Copolymer] results in decreased activity of DLD protein (PMID 23816754)
- [Quercetin co-treated with Polylactic Acid-Polyglycolic Acid Copolymer] inhibits the reaction [Ethanol results in increased expression of and results in increased activity of MMP9 protein] (PMID 22257724)
- [Quercetin co-treated with Polylactic Acid-Polyglycolic Acid Copolymer] inhibits the reaction [Ethanol results in increased secretion of MMP9 protein] (PMID 22257724)
- [Quercetin co-treated with Polylactic Acid-Polyglycolic Acid Copolymer] inhibits the reaction [Ethanol results in increased activity of MPO protein] (PMID 22257724)
- [Quercetin co-treated with Polylactic Acid-Polyglycolic Acid Copolymer] inhibits the reaction [Ethanol results in increased expression of NOS2 protein] (PMID 22257724)

Effects on cell and tissue processes:
- [Quercetin co-treated with Polylactic Acid-Polyglycolic Acid Copolymer] inhibits the reaction [Ethanol results in increased cell death], in Stomach, Epithelial Cells (PMID 22257724)
- [Rotenone co-treated with Polylactic Acid-Polyglycolic Acid Copolymer] results in increased cell death, in Superior Colliculi, Neurons (PMID 23816754)
- [Rotenone co-treated with Polylactic Acid-Polyglycolic Acid Copolymer] results in increased cellular response to DNA damage stimulus, in Optic Nerve (PMID 23816754)
- [Quercetin co-treated with Polylactic Acid-Polyglycolic Acid Copolymer] inhibits the reaction [Ethanol results in decreased glutathione biosynthetic process], in Stomach (PMID 22257724)
- Polylactic Acid-Polyglycolic Acid Copolymer promotes the reaction [Quercetin inhibits the reaction [Chlorpyrifos results in increased glutathione metabolic process]], in Liver (PMID 29667781)
- Polylactic Acid-Polyglycolic Acid Copolymer promotes the reaction [Quercetin inhibits the reaction [[Chlorpyrifos results in increased glutathione metabolic process] which results in decreased abundance of Glutathione]], in Liver (PMID 29667781)
- [Quercetin co-treated with Polylactic Acid-Polyglycolic Acid Copolymer] inhibits the reaction [Ethanol results in increased leukocyte migration involved in inflammatory response], in Stomach, Epithelial Cells (PMID 22257724)
- [Quercetin co-treated with Polylactic Acid-Polyglycolic Acid Copolymer] inhibits the reaction [Ethanol results in increased leukocyte migration involved in inflammatory response], in Stomach, Mitochondrial Membranes (PMID 22257724)
- Polylactic Acid-Polyglycolic Acid Copolymer promotes the reaction [Quercetin inhibits the reaction [Chlorpyrifos results in increased lipid oxidation]], in Liver (PMID 29667781)
- Polylactic Acid-Polyglycolic Acid Copolymer promotes the reaction [Quercetin inhibits the reaction [[Chlorpyrifos results in increased lipid oxidation] which results in increased abundance of Malondialdehyde]], in Liver (PMID 29667781)
- [Rotenone co-treated with Polylactic Acid-Polyglycolic Acid Copolymer] results in increased microglial cell migration, in Optic Nerve (PMID 23816754)
- [Quercetin co-treated with Polylactic Acid-Polyglycolic Acid Copolymer] inhibits the reaction [Ethanol results in decreased mitochondrion organization], in Stomach, Mitochondria (PMID 22257724)
- [Quercetin co-treated with Polylactic Acid-Polyglycolic Acid Copolymer] inhibits the reaction [Ethanol results in increased NADH dehydrogenase (ubiquinone) activity], in Stomach, Mitochondria (PMID 22257724)
- Polylactic Acid-Polyglycolic Acid Copolymer promotes the reaction [Quercetin inhibits the reaction [Chlorpyrifos results in increased negative regulation of glutathione peroxidase activity]], in Liver (PMID 29667781)
- Polylactic Acid-Polyglycolic Acid Copolymer promotes the reaction [Quercetin inhibits the reaction [Chlorpyrifos results in increased negative regulation of immunoglobulin production]], in Blood (PMID 29667781)
- Polylactic Acid-Polyglycolic Acid Copolymer promotes the reaction [Quercetin inhibits the reaction [Chlorpyrifos results in increased negative regulation of leukocyte migration]], in Immune System (PMID 29667781)
- Polylactic Acid-Polyglycolic Acid Copolymer promotes the reaction [Quercetin inhibits the reaction [Chlorpyrifos results in increased negative regulation of superoxide dismutase activity]], in Liver (PMID 29667781)
- [Curcumin co-treated with Polylactic Acid-Polyglycolic Acid Copolymer] inhibits the reaction [sodium arsenite inhibits the reaction [keyhole-limpet hemocyanin results in increased positive regulation of isotype switching to IgG isotypes]], in Serum (PMID 23747587)
- [Curcumin co-treated with Polylactic Acid-Polyglycolic Acid Copolymer] inhibits the reaction [sodium arsenite inhibits the reaction [keyhole-limpet hemocyanin results in increased positive regulation of T cell activation]], in Spleen, Lymphocytes (PMID 23747587)
- [Curcumin co-treated with Polylactic Acid-Polyglycolic Acid Copolymer] inhibits the reaction [sodium arsenite inhibits the reaction [Mitogens results in increased positive regulation of T cell activation]], in Spleen, Lymphocytes (PMID 23747587)
- [Curcumin co-treated with Polylactic Acid-Polyglycolic Acid Copolymer] inhibits the reaction [sodium arsenite inhibits the reaction [keyhole-limpet hemocyanin results in increased positive regulation of type IV hypersensitivity]], in Foot (PMID 23747587)
- [Quercetin co-treated with Polylactic Acid-Polyglycolic Acid Copolymer] inhibits the reaction [Ethanol results in increased reactive oxygen species biosynthetic process], in Stomach, Mitochondria (PMID 22257724)
- [Rotenone co-treated with Polylactic Acid-Polyglycolic Acid Copolymer] results in increased reactive oxygen species biosynthetic process, in Ranvier's Nodes (PMID 23816754)
- [Quercetin co-treated with Polylactic Acid-Polyglycolic Acid Copolymer] inhibits the reaction [Ethanol affects regulation of mitochondrial membrane potential], in Stomach, Mitochondria (PMID 22257724)
- Polylactic Acid-Polyglycolic Acid Copolymer results in increased response to quercetin, in Liver (PMID 29667781)
- Polylactic Acid-Polyglycolic Acid Copolymer results in increased response to quercetin, in Immune System (PMID 29667781)
- [Quercetin co-treated with Polylactic Acid-Polyglycolic Acid Copolymer] inhibits the reaction [Ethanol results in decreased succinate dehydrogenase (ubiquinone) activity], in Stomach, Mitochondria (PMID 22257724)
